PPIG: innate immunity interactions
Curated in InnateDB. Organism: Homo sapiens.

- GRK5 physically associates with PPIG (physical association). pull down, epithelial cell, breast adenocarcinoma cell line, PMID 22952844